Organism: Francisella tularensis subsp. holarctica (strain OSU18)

Member: Thymidylate synthase, gene thyA (FTH_0717), UniProt Q0BMM0, EC 2.1.1.45
  dUMP + (6R)-5,10-methylene-5,6,7,8-tetrahydrofolate = 7,8-dihydrofolate + dTMP [RHEA:12104]
  Location: Cytoplasm
  Function: Catalyzes the reductive methylation of 2'-deoxyuridine-5'-monophosphate (dUMP) to 2'-deoxythymidine-5'-monophosphate (dTMP) while utilizing 5,10-methylenetetrahydrofolate (mTHF) as the methyl donor and reductant in the reaction, yielding dihydrofolate (DHF) as a by-product. This enzymatic reaction provides an intracellular de novo source of dTMP, an essential precursor for DNA biosynthesis.
  Evidence for the pathway: by sequence model

Pathway: dTTP biosynthesis (pyrimidine metabolism) in Francisella tularensis subsp. holarctica (strain OSU18).
